Reaction: 2-Glyceride (MNXM734333) + Carboxylic acid (MNXM739620) = 1,2-Diacyl-sn-glycerol (MNXM738571) + H2O (WATER)
Not balanced or not checked.
Compounds:
- 2-Glyceride (MNXM734333; seedM:cpd01431), C4H7O4*, charge 0, SMILES [*]C(=O)OC(CO)CO
- Carboxylic acid (MNXM739620; seedM:cpd00049), CHO2*, charge 0, SMILES [*]C(=O)O[H]
- 1,2-Diacyl-sn-glycerol (MNXM738571; seedM:cpd11423), C5H6O5*2, charge 0, SMILES [*]C(=O)OCC(CO)OC([*])=O
- H2O (WATER; mnx:WATER), H2O, charge 0, SMILES [H]O[H]

The same reaction in each source database:
- ModelSEED: H2O + 1,2-Diacyl-sn-glycerol = Carboxylic acid + H+ + 2-Glyceride

Names: 1,2-Diacyl-sn-glycerol acylhydrolase; R02688; triacylglycerol lipase
EC numbers: 3.1.1.3 (triacylglycerol lipase)
Source identifiers: ModelSEED rxn06218
MetaNetX MNXR147754
